A compound

Properties:
Formula: C18H19NO3
Exact mass: 297.1365
Mol weight: 297.35

Name of this compound: Glaziovine
KEGG compound C09457

Cross-references:
CAS: 6808-72-6
PubChem: 11648
ChEBI: 5376
KNApSAcK: C00001862
J-GLOBAL: J8.841B
